# (1R)-(2-Amino-1-hydroxyethyl)phosphonate
KEGG compound C22696

Properties:
* Formula: C2H8NO4P
* Exact mass: 141.0191
* Mol weight: 141.06

Reactions:
* (1R)-(2-Amino-1-hydroxyethyl)phosphonate <=> (E)-2-Aminoethenylphosphonate + H2O (R13193, EC 4.3.1.33)
* (1R)-(2-Amino-1-hydroxyethyl)phosphonate <=> Phosphonoacetaldehyde + Ammonia (R13195, EC 4.3.1.33)

Pathways:
* Phosphonate and phosphinate metabolism (map00440)

Cross-references:
* PubChem: 497620051
* PDB-CCD: ODV[PDBj]
